# ISL1 (ISL LIM homeobox 1)

Organism: Homo sapiens
Source: PhosphoSitePlus regulatory sites

Modified sites with a known effect (1):
- S269 phosphorylation: GTPMVAAsPERHDGG | function: protein stabilization; molecular association, regulation; ubiquitination | process: cell cycle regulation; carcinogenesis, induced; cell differentiation, induced; cell growth, induced; transcription, induced | other binding: DNA (induced) | note: inhibits ubiquitination | PMID 33962568; 34329593

Protein type: Cell development/differentiation; DNA-binding; Motility/polarity/chemotaxis; Nuclear receptor co-regulator; Transcription factor
UniProt: P61371
